Distinct Isoforms of Phospholipase A2 Mediate the Ability of Salmonella enterica Serotype Typhimurium and Shigella flexneri To Induce the Transepithelial Migration of Neutrophils
Distinct Isoforms of Phospholipase A2 Mediate the Ability of Salmonella enterica Serotype Typhimurium and Shigella flexneri To Induce the Transepithelial Migration of Neutrophils . Karen L. Mumy, et al. Infect Immun. 2008 Aug;76(8):3614-3627. PMC2493202, F9

S. enterica serovar Typhimurium and S. flexneri induce PMN transepithelial migration through the utilization of distinct PLA2 enzymes. S. enterica serovar Typhimurium interacts with intestinal epithelial cells from the apical surface, and the effector protein, SipA, activates a novel signal transduction cascade that leads to the activation of PKC (*, activated PKC). We postulate (dashed arrow) that this PKC-dependent signal transduction cascade leads to the activation of iPLA2, which liberates arachidonic acid (AA) from membranes for subsequent metabolism by the 12/15-LOX pathway, culminating in the synthesis of HXA3. S. flexneri gains access to and interacts with the intestinal epithelium from the basolateral surface. Once inside the host cell, S. flexneri secretes the effector proteins OspF and OspC1, which leads to the phosphorylation (P) of ERK1/2. ERK1/2 activation is a prominent trigger (dashed arrow) which leads to the activation of cPLA2. This enzyme releases arachidonic acid from membranes, where is becomes an available substrate for the 12/15-LOX pathway and leads to the eventual production of HXA3. IL-8, interleukin-8. Large black ovals represent cell nuclei.

Text mining of the figure suggests these Homo sapiens genes: PRKCQ, PRKCE, MAPK3, PRKCG, MAPK1, PRKCZ, PRKCI, PRKCD, PRKCB, PRKD3, PRKCH, PRKCA
